Reaction: 3alpha,7alpha-dihydroxy-24-oxo-5beta-cholestanoyl CoA + CoA = propanoyl-CoA + Chenodeoxyglycocholoyl-CoA
Not balanced or not checked.
Compounds:
- 3alpha,7alpha-dihydroxy-24-oxo-5beta-cholestanoyl CoA (MNXM1104147; metacycM:CPD-10591), C48H74N7O20P3S, charge -4, SMILES C[C@H](C(=O)CC[C@@H](C)[C@H]1CC[C@H]2[C@@H]3[C@H](O)C[C@@H]4C[C@H](O)CC[C@]4(C)[C@H]3CC[C@]12C)C(=O)SCCNC(=O)CCNC(=O)[C@H](O)C(C)(C)COP(=O)([O-])OP(=O)([O-])OC[C@H]1O[C@@H](N2C=NC3=C2N=CN=C3N)[C@H](O)[C@@H]1OP(=O)([O-])[O-]
- CoA (MNXM727276; chebi:57287), C21H32N7O16P3S, charge -4, SMILES CC(C)(COP(=O)([O-])OP(=O)([O-])OC[C@H]1O[C@@H](N2C=NC3=C2N=CN=C3N)[C@H](O)[C@@H]1OP(=O)([O-])[O-])[C@@H](O)C(=O)NCCC(=O)NCCS
- propanoyl-CoA (MNXM1364266; chebi:57392), C24H36N7O17P3S, charge -4, SMILES CCC(=O)SCCNC(=O)CCNC(=O)[C@H](O)C(C)(C)COP(=O)([O-])OP(=O)([O-])OC[C@H]1O[C@@H](N2C=NC3=C2N=CN=C3N)[C@H](O)[C@@H]1OP(=O)([O-])[O-]
- Chenodeoxyglycocholoyl-CoA (MNXM726654; seedM:cpd03242)

The same reaction in each source database:
- ModelSEED: Propionyl-CoA + Chenodeoxyglycocholoyl-CoA = CoA + H+ + 3alpha,7alpha-Dihydroxy-5beta-24-oxocholestanoyl-CoA

Names: acetyl-CoA C-acyltransferase, putative / 3-ketoacyl-CoA thiolase, putative; Propanoyl-CoA:acetyl-CoA C-acyltransferase; R_R04811_c; acetyl-CoA C-acyltransferase
EC numbers: 2.3.1.16 (acetyl-CoA C-acyltransferase)
Source identifiers: ModelSEED rxn03288
MetaNetX MNXR134477
